COMMD1: innate immunity interactions
Curated in InnateDB. Organism: Homo sapiens.

COMMD1 interacts with CUL1 (physical association). coimmunoprecipitation, kidney cell line, PMID 14685242; pull down, PMID 21778237
COMMD1 interacts with NFKBIA (physical association). coimmunoprecipitation, kidney cell line, PMID 14685242
COMMD1 physically interacts with BIRC3 (physical interaction). anti tag coimmunoprecipitation, kidney cell line, PMID 14685266
COMMD1 physically interacts with RELA (physical interaction). coimmunoprecipitation, kidney cell line, PMID 14685242; enzymatic study, PMID 17183367
COMMD1 physically interacts with XIAP (physical interaction). two hybrid, PMID 14685266; coimmunoprecipitation, kidney cell line, PMID 14685266; anti tag coimmunoprecipitation, kidney cell line, PMID 14685266; pull down, PMID 18795889
Ubiquitination reaction involving COMMD1 and XIAP (ubiquitination; XIAP as enzyme, COMMD1 as enzyme target). ubiquitination reaction, PMID 14685266